RHEA:64824: 1-naphthaleneacetamide + H2O = 1-naphthaleneacetate + NH4(+)

Left side:
- 1-naphthaleneacetamide: CHEBI:81810; formula C12H11NO, charge 0; SMILES NC(=O)Cc1cccc2ccccc12
- H2O [water]: CHEBI:15377; formula H2O, charge 0; SMILES O
Right side:
- 1-naphthaleneacetate: CHEBI:156230; formula C12H9O2, charge -1; SMILES O=C([O-])Cc1cccc2ccccc12
- NH4(+) [ammonium]: CHEBI:28938; formula H4N, charge 1; SMILES [NH4+]
Reaction SMILES (left to right): NC(=O)CC1=CC=CC2=CC=CC=C21.[H]O[H]>>O=C([O-])CC1=C2C=CC=CC2=CC=C1.[H][N+]([H])([H])[H]
Status: approved, chemically balanced.
Gene Ontology function: GO:0004040 amidase activity
Specific form of: a monocarboxylic acid amide + H2O = a monocarboxylate + NH4(+) (RHEA:12020)

Enzymes curated in Swiss-Prot (1 proteins, 1 organisms):
- Arabidopsis thaliana (Mouse-ear cress): AMI1, Amidase 1 (Q9FR37; physiological direction left-to-right; experimental; PMID:12620340)

Literature: PMID:12620340
